Reaction: N,N'-diacetylchitobiose (MNXM722863) [side 1] = N,N'-diacetylchitobiose (MNXM722863) [side 2]
Mass and charge balanced. Transport between compartments.
Compounds:
- N,N'-diacetylchitobiose (MNXM722863; biggM:chtbs)

The same reaction in each source database:
- BiGG: N,N'-diacetylchitobiose [periplasm] = N,N'-diacetylchitobiose [extracellular]
- BiGG: N,N'-diacetylchitobiose [model boundary] = N,N'-diacetylchitobiose [extracellular]

Names: Chitobiose transport via diffusion (extracellular to periplasm); Chitobiose exchange

Source identifiers: BiGG CHTBStex, BiGG EX_chtbs_e
MetaNetX MNXR138171
